EC 3.1.1.72, acetylxylan esterase (SABIO-RK enzyme)
Other names: acetylxylan esterase
Class: Hydrolases > Acting on ester bonds > Carboxylic ester hydrolases

Reactions measured:
- H2O + acetylated Xylan <-> Acetate + Xylan